8-amino-7-oxononanoate biosynthesis II (MetaCyc pathway; reactions matched in BKMS-react)

- 8-amino-7-oxononanoate synthase (EC 2.3.1.47) [Escherichia coli K-12 bioF; Arabidopsis thaliana BIOF; Bacillus subtilis subsp. subtilis str. 168 kbl, bioF]: pimeloyl-[acyl-carrier protein] + L-alanine = 8-amino-7-oxononanoate + CO2 + holo-[acyl-carrier protein]
   note: natural substrates, generic, protein
   ids: MetaCyc RXN-11484; BRENDA BR44048
- pimeloyl-[acyl-carrier protein] synthase (EC 1.14.14.46) [Bacillus subtilis subsp. subtilis str. 168 bioI]: long-chain fatty acyl-[acyl-carrier protein] + reduced flavodoxin + dioxygen = pimeloyl-[acp] + 1-alkanal + oxidized flavodoxin + H2O + H+
   note: natural substrates, generic, protein
   ids: MetaCyc RXN-13834
Gene names in square brackets are Swiss-Prot proteins with that EC number.